A pathway in Rattus norvegicus.

Interactions:
- From Cholersterol Biosynthesis leads to Cholesterol
- Cholesterol leads to Cyp11a1
- Cyp11a1 leads to Pregnenolone
- Pregnenolone leads to Cyp17a1
- Pregnenolone leads to 3B-OH-delta-Steroid Dh
- 3B-OH-delta-Steroid Dh leads to Pregnenolone
- CH -- C
- C -- C
- C -- OH
- HO -- HO
- HO -- 17-a-OH-Pregnenolone
- 17-a-OH-Pregnenolone leads to 3B-OH-delta-Steroid Dh
- 17-a-OH-Pregnenolone leads to To Androgen Synthesis (dashed line)
- 3B-OH-delta-Steroid Dh leads to 17-a-OH-Pregnenolone
- 17-a-OH-Progesterone leads to To Androgen Synthesis (dashed line)
- 17-a-OH-Progesterone leads to Steroid delta-Isomerase
- Steroid delta-Isomerase leads to 17-a-OH-Progesterone
- Progesterone leads to Steroid delta-Isomerase
- Progesterone leads to Steroid Hormone
- Steroid delta-Isomerase leads to Progesterone
- =O -- OH
- O -- O
- O -- 11-Deoxycorticosterone
- O -- Corticosterone
- Corticosterone -- Corticosterone
- O -- Cortisol
- Cortisol -- Cortisol
- Cortisone beta-reductase -- Cortisone beta-reductase
- RGD:708361 (Akr1c14) -- RGD:708361 (Akr1c14)
- (R)20-hydroxysteroid Dh -- (R)20-hydroxysteroid Dh
- 3a-OH-5b-Pregnane-20-one leads to 20b-Hydroxysteroid Dh
- Cortolone leads to Glucuronides (dashed line)
- C -- =O
- Corticosterone 18-Monooxy leads to 18-Hydroxy-Corticosterone
- 18-Hydroxy-Corticosterone leads to Aldosterone
- H -- C
- O -- C
- 3a,11b,21-Trihydroxy-20-Oxo- 5b-Pregnan-18-al leads to Glucuronides (dashed line)
- C -- H
- C -- -OH
- HO -- C

Also drawn, without a connecting line: Cyp21a1; Cyp11b1; Hsd11b1; Hsd11b2; 11b,17a 21-Trihydroxy-5b Pregnane 3,20-dione; 17a,21-Dihydroxy-5b- Pregnane-3,11,20-trione; 11b, 21-Dihydroxy-3,20- 5b-Pregnan-18-al

Genes and proteins (7): Hsd11b2, Akr1c14, Hsd11b1, Cyp11a1, Cyp17a1, Cyp11b1, Cyp21a1

Metabolites: 3a-OH-5b-Pregnane-20-one, 11b,17a 21-Trihydroxy-5b Pregnane 3,20-dione, 5b-Pregnane-3,20-dione, 11b, 21-Dihydroxy-3,20- 5b-Pregnan-18-al, Cortisone, 17-a-OH-Progesterone, 3a,11b,21-Trihydroxy-20-Oxo- 5b-Pregnan-18-al, Glucuronides, Cortol, Cortolone, Cortisol, 17a,21-Dihydroxy-5b- Pregnane-3,11,20-trione, 11-Deoxycortisol, Urocortisone, Urocortisol, 17-a-OH-Pregnenolone, Progesterone, Cholesterol, Corticosterone, Pregnanediol, 11-Deoxycorticosterone, 18-Hydroxy-Corticosterone, Pregnenolone

Pathway name: Glucocorticoid metabolism
Rattus norvegicus pathway, WikiPathways WP305
Classified as: C21-steroid hormone biosynthetic pathway

Diagram labels: and Metabolism; Signaling; Progesterone Degradation; Glucocorticoids
Notes on components:
- (R)20-hydroxysteroid Dh: 1.1.1.53, similiar SP:2BHD STREX
- 20b-Hydroxysteroid Dh: 1.1.1.53, similiar SP:2BHD STREX
- Corticosterone 18-Monooxy: EC number: 1.14.15.5
- Cyp21a1: Homologus to SwissProtID: CPS1 MOUSE
- Steroid delta-Isomerase: 3BH1 RAT, 3BH2 RAT...3BH4 RAT?